# rcsF-trmO

Organism: Escherichia coli K-12 MG1655
Source: RegulonDB 14.5
Location: 218887-219995, reverse strand
Promoter sequences: the transcription start is the capital letter

Genes in order:
1. rcsF (b0196): sensor lipoprotein RcsF
2. trmO (b0195): tRNA m6t6A37 methyltransferase

Transcription units:
- rcsF, trmO. Weak evidence.
